DRS1 (SGD:S000003931)
Organism: Saccharomyces cerevisiae S288C
Type: Gene Ontology causal activity model

Annotated activities:
- DRS1 has RNA helicase activity [sequence alignment: PMID 1454790]
- DRS1 acts in rRNA processing [mutant phenotype: PMID 1454790]
- DRS1 acts in ribosomal large subunit assembly [mutant phenotype: PMID 1454790]
Other statements:
- DRS1 (located in nucleolus) [high throughput direct assay: PMID 14562095]
- DRS1 (part of preribosome, large subunit precursor) [direct assay: PMID 11583614]